C2a-C6a:*-O6a:O0-O6a
KEGG reaction class RC00188 (atom-type changes at the reaction centre, the different atoms and the matched atoms)

Substrate-product pairs
  Formate / Formaldehyde

Reactions
  2 Formaldehyde + H2O <=> Formate + Methanol (R00614)
  Formaldehyde + NAD+ + H2O <=> Formate + NADH + H+ (R00604)
